A KEGG ortholog group

[Pathways]
Hippo signaling pathway (map04390)
Hippo signaling pathway - fly (map04391)
Tight junction (map04530)
T cell receptor signaling pathway (map04660)
Human papillomavirus infection (map05165)
Human T-cell leukemia virus 1 infection (map05166)
Viral carcinogenesis (map05203)

[Functional classification]
KEGG Orthology (KO) > Brite Hierarchies > Protein families: genetic information processing > Chromosome and associated proteins
Chromosome and associated proteins > Eukaryotic type > Centrosome formation proteins > Other centrosome associated proteins

This ortholog is disks large protein 1.
KEGG ortholog K12076
Symbol: DLG1

[Genes in model organisms]
Homo sapiens (human): DLG1
Mus musculus (house mouse): Dlg1
Drosophila melanogaster (fruit fly): dlg1
Caenorhabditis elegans (nematode): dlg-1
Rattus norvegicus (rat): Dlg1
Danio rerio (zebrafish): dlg1a, dlg1b

[References]
Round JL et al. Scaffold protein Dlgh1 coordinates alternative p38 kinase activation, directing T cell receptor signals toward NFAT but not NF-kappaB transcription factors. Nat Immunol 8:154-61 (2007) doi:10.1038/ni1422
Burgess DL et al. Dlgh1, a mouse homolog of the drosophila discs-large gene, is located on chromosome 16. Mamm Genome 7:623-4 (1996) PMID:8678991
Lue RA et al. Cloning and characterization of hdlg: the human homologue of the Drosophila discs large tumor suppressor binds to protein 4.1. Proc Natl Acad Sci U S A 91:9818-22 (1994) PMID:7937897
